15,16-dihydrobiliverdin:ferredoxin oxidoreductase
Rhea reaction RHEA:10168

Enzyme classification: EC 1.3.7.2, 15,16-dihydrobiliverdin:ferredoxin oxidoreductase
Equation: 15,16-dihydrobiliverdin + oxidized 2[4Fe-4S]-[ferredoxin] = biliverdin IXalpha + reduced 2[4Fe-4S]-[ferredoxin] + 2 H(+)
Left side:
- 15,16-dihydrobiliverdin [15,16-dihydrobiliverdin(2−)]: CHEBI:57899; formula C33H34N4O6, charge -2; SMILES C=CC1=C(C)[C@@H](CC2=N/C(=C\c3[nH]c(/C=C4\NC(=O)C(C)=C4C=C)c(C)c3CCC(=O)[O-])C(CCC(=O)[O-])=C2C)NC1=O
- oxidized 2[4Fe-4S]-[ferredoxin]: GENERIC:10004; reactive part [4Fe-4S](2+) cluster (CHEBI:33722, position 1); reactive part [4Fe-4S](2+) cluster (CHEBI:33722, position 2)
Right side:
- biliverdin IXalpha [biliverdin(2−)]: CHEBI:57991; formula C33H32N4O6, charge -2; SMILES C=CC1=C(C)/C(=C/C2=N/C(=C\c3[nH]c(/C=C4\NC(=O)C(C)=C4C=C)c(C)c3CCC(=O)[O-])C(CCC(=O)[O-])=C2C)NC1=O
- reduced 2[4Fe-4S]-[ferredoxin]: GENERIC:10002; reactive part [4Fe-4S](1+) cluster (CHEBI:33723, position 1); reactive part [4Fe-4S](1+) cluster (CHEBI:33723, position 2)
- 2 x H(+) [hydron]: CHEBI:15378; formula H, charge 1; SMILES [H+]
Reaction SMILES (left to right): [H][C@]1(CC2=N/C(=C\C3=C(CCC(=O)[O-])C(C)=C(/C=C4\NC(=O)C(C)=C4C=C)N3)C(CCC(=O)[O-])=C2C)NC(=O)C(C=C)=C1C.[SH]12[Fe]3[SH]4[Fe]1[SH]1[Fe+]2[SH]3[Fe+]41.[SH]12[Fe]3[SH]4[Fe]1[SH]1[Fe+]2[SH]3[Fe+]41>>C=CC1=C(C)/C(=C/C2=N/C(=C\C3=C(CCC(=O)[O-])C(C)=C(/C=C4\NC(=O)C(C)=C4C=C)N3)C(CCC(=O)[O-])=C2C)NC1=O.[SH]12[Fe]3[SH]4[Fe]1[SH]1[Fe]2[SH]3[Fe+]41.[SH]12[Fe]3[SH]4[Fe]1[SH]1[Fe]2[SH]3[Fe+]41.[H+].[H+]
Status: approved, chemically balanced.
Gene Ontology function: GO:0050617 15,16-dihydrobiliverdin:ferredoxin oxidoreductase activity
Cross-references: MetaCyc 1.3.7.2-RXN; KEGG R05818

Enzymes curated in Swiss-Prot (21 proteins, 21 organisms):
- Microchaete diplosiphon (Fremyella diplosiphon): pebA, 15,16-dihydrobiliverdin:ferredoxin oxidoreductase (Q6UR88; physiological direction left-to-right; experimental; PMID:16857683, PMID:14508001)
- Synechococcus sp. (strain WH8020): pebA, 15,16-dihydrobiliverdin:ferredoxin oxidoreductase (Q02189; physiological direction left-to-right; experimental; PMID:11283349, PMID:16857683, PMID:21729003)
- Gloeobacter violaceus (strain ATCC 29082 / PCC 7421): pebA, 15,16-dihydrobiliverdin:ferredoxin oxidoreductase (Q7NL66; by sequence model)
- Guillardia theta (strain CCMP2712) (Cryptophyte): PEBA, 15,16-dihydrobiliverdin:ferredoxin oxidoreductase PEBA, chloroplastic (L1IR81; curator inference; PMID:25096577)
- Nostoc punctiforme (strain ATCC 29133 / PCC 73102): pebA, 15,16-dihydrobiliverdin:ferredoxin oxidoreductase (Q93TL6; curator inference; PMID:11283349)
- Parasynechococcus marenigrum (strain WH8102): pebA, 15,16-dihydrobiliverdin:ferredoxin oxidoreductase (Q7U4P7; by sequence model)
- Prochlorococcus marinus (strain AS9601): pebA, 15,16-dihydrobiliverdin:ferredoxin oxidoreductase (A2BTH4; by sequence model)
- Prochlorococcus marinus (strain MIT 9211): pebA, 15,16-dihydrobiliverdin:ferredoxin oxidoreductase (A9BCT3; by sequence model)
- Prochlorococcus marinus (strain MIT 9215): pebA, 15,16-dihydrobiliverdin:ferredoxin oxidoreductase (A8G798; by sequence model)
- Prochlorococcus marinus (strain MIT 9301): pebA, 15,16-dihydrobiliverdin:ferredoxin oxidoreductase (A3PF83; by sequence model)
- Prochlorococcus marinus (strain MIT 9303): pebA, 15,16-dihydrobiliverdin:ferredoxin oxidoreductase (A2CBW8; by sequence model)
- Prochlorococcus marinus (strain MIT 9312): pebA, 15,16-dihydrobiliverdin:ferredoxin oxidoreductase (Q318E9; by sequence model)
- Prochlorococcus marinus (strain MIT 9313): pebA, 15,16-dihydrobiliverdin:ferredoxin oxidoreductase (Q7V586; by sequence model)
- Prochlorococcus marinus (strain MIT 9515): pebA, 15,16-dihydrobiliverdin:ferredoxin oxidoreductase (A2BYX6; by sequence model)
- Prochlorococcus marinus (strain NATL1A): pebA, 15,16-dihydrobiliverdin:ferredoxin oxidoreductase (A2C539; by sequence model)
- Prochlorococcus marinus (strain NATL2A): pebA, 15,16-dihydrobiliverdin:ferredoxin oxidoreductase (Q46IM0; by sequence model)
- Prochlorococcus marinus (strain SARG / CCMP1375 / SS120): pebA, 15,16-dihydrobiliverdin:ferredoxin oxidoreductase (Q9K4U6; by sequence model)
- Prochlorococcus marinus subsp. pastoris (strain CCMP1986 / NIES-2087 / MED4): pebA, 15,16-dihydrobiliverdin:ferredoxin oxidoreductase (Q93SN8; by sequence model)
- Synechococcus sp. (strain CC9605): pebA, 15,16-dihydrobiliverdin:ferredoxin oxidoreductase (Q3AMI3; by sequence model)
- Synechococcus sp. (strain CC9902): pebA, 15,16-dihydrobiliverdin:ferredoxin oxidoreductase (Q3AUU5; by sequence model)
- Synechococcus sp. (strain WH7803): pebA, 15,16-dihydrobiliverdin:ferredoxin oxidoreductase (A5GIZ3; by sequence model)

Literature: PMID:11283349
